# Tnfrsf1b
Organism: Mus musculus
Protein name: Tumor necrosis factor receptor superfamily member 1B

Ligands in cell-cell communication lists:
1. Lta (Lymphotoxin-alpha): listed by Baccin 2020, Cain 2020, CellChatDB v2, CellTalkDB, ConnectomeDB2025, Ding 2016, LIANA mouse consensus, NicheNet v1, OmniPath ligrecextra, Skelly 2018, Yuzwa 2016; LT signalling; secreted signaling; KEGG: mmu04060; inferred from the human pair; stimulation; Cytokine; secreted ligand; curators' verdict: not expressed; PMID 8171323, 8123048, 9552007, 1328224, 2160731, 8182064, 1310388, 7995952
2. Tnf (Tumor necrosis factor): listed by Baccin 2020, Cain 2020, CellChatDB v2, CellTalkDB, ConnectomeDB2025, Ding 2016, LIANA mouse consensus, NicheNet v1, OmniPath ligrecextra, Skelly 2018, Yuzwa 2016; TNF signalling; secreted signaling; KEGG: mmu04060; inferred from the human pair; stimulation; Cytokine; both ligand; curators' verdict: correct; PMID 10875917, 17195449, 19084540, 7664431, 14743216, 7852363, 9488135, 7930591, 15173183, 17145710, 2158863, 1328224, 9568681, 17151142, 15485837, 2172983, 8590321, 8182064, 7966397, 24070898, 14732063, 21081755, 8805640, 11448951, 12040173, 1655744, 15450251, 1310388, 19287455, 11239407, 16170321
3. Grn (Progranulin): listed by CellTalkDB, ConnectomeDB2025, LIANA mouse consensus, NicheNet v1; predicted; PMID 21393509
4. Omg (Oligodendrocyte-myelin glycoprotein): listed by Cain 2020, LIANA mouse consensus, NicheNet v1, Skelly 2018
5. Adam17 (Disintegrin and metalloproteinase domain-containing protein 17): listed by CellTalkDB, NicheNet v1; predicted; PMID 28122773
6. Calm1 (Calmodulin-1): listed by NicheNet v1; predicted
7. G3XA53: listed by OmniPath ligrecextra; stimulation; PMID 14966521
8. Hsp90b1 (Endoplasmin): listed by NicheNet v1; predicted